Text mining of the figure suggests these Homo sapiens genes: NGF, TRPV1, TRPA1

Caption: Diagram of the intracellular signaling pathways downstream of p75NTR and TrkA in sensory neurons. p75NTR plays an essential role in supporting NGF-triggered TrkA signaling pathways mediating neuropathic pain. After nerve injury, NGF is produced in damaged tissue and increases p75NTR expression in spared sensory neurons. p75NTR then interacts with the TrkA receptor and facilitates the ability of TrkA to respond to NGF. This enhanced TrkA signaling in sensory neurons increases the expression of TRPV1 and TRPA1 through the p38 MAPK pathway, increasing heat and cold hyperalgesia. Previous studies have demonstrated that both anti-NGF and p38 MAPK inhibitor SB203580 not only reverse heat and cold hyperalgesia, but also diminish the induction of TRPV1 and TRPA1 in the spared DRG (; , ). The present study demonstrated that blockade of p75NTR also attenuated injury-induced hyperalgesia and upregulation of TRPV1 and TRPA1.
Paper: Suppression of the p75 Neurotrophin Receptor in Uninjured Sensory Neurons Reduces Neuropathic Pain after Nerve Injury. Koichi Obata, et al. J Neurosci. 2006 Nov 15;26(46):11974-11986. PMC6674869, Figure 8
Pathway figure: Intracellular signaling pathways downstream of p75NTR and TrkA in sensory neurons
